A KEGG ortholog group

## Pathways
- Circadian rhythm - plant (map04712)

## Functional classification
- KEGG Orthology (KO) > Brite Hierarchies > Protein families: genetic information processing > Ubiquitin system
- Ubiquitin system > Ubiquitin ligases (E3) > Multi subunit type E3 > Multi subunit type E3 associated proteins

This ortholog is protein suppressor of PHYA-105 1 and protein SPA1-related 2.
KEGG ortholog K16240
Symbol: SPA1_2

## Genes in model organisms
- Arabidopsis thaliana (thale cress): SPA1, SPA2
- Oryza sativa japonica (Japanese rice): 4339663

## References
- Hoecker U and Quail PH. The phytochrome A-specific signaling intermediate SPA1 interacts directly with COP1, a constitutive repressor of light signaling in Arabidopsis. J Biol Chem 276:38173-8 (2001) doi:10.1074/jbc.M103140200
- Chen S et al. The functional divergence between SPA1 and SPA2 in Arabidopsis photomorphogenesis maps primarily to the respective N-terminal kinase-like domain. BMC Plant Biol 16:165 (2016) doi:10.1186/s12870-016-0854-9
- Laubinger S et al. Arabidopsis SPA proteins regulate photoperiodic flowering and interact with the floral inducer CONSTANS to regulate its stability. Development 133:3213-22 (2006) doi:10.1242/dev.02481
